Nitrogen metabolism in Mycobacterium avium (strain 104)

Class: Nitrogen metabolism

Member: Peroxynitrite isomerase 1, gene MAV_0753, UniProt A0QAU0, EC 5.99.-.-
  peroxynitrite => nitrate [RHEA:63116]
  Cofactors: heme b
  Function: Heme-binding protein able to scavenge peroxynitrite and to protect free L-tyrosine against peroxynitrite-mediated nitration, by acting as a peroxynitrite isomerase that converts peroxynitrite to nitrate. Therefore, this protein likely plays a role in peroxynitrite sensing and in the detoxification of reactive nitrogen and oxygen species (RNS and ROS, respectively). Is able to bind nitric oxide (NO) in vitro, but may act as a sensor of peroxynitrite levels in vivo.
  Evidence for the pathway: by sequence model
Member: Peroxynitrite isomerase 2, gene MAV_3611, UniProt A0QIQ0, EC 5.99.-.-
  peroxynitrite => nitrate [RHEA:63116]
  Cofactors: heme b
  Evidence for the pathway: by sequence model
